Ortholog: complement component 8 subunit gamma
KEGG ortholog K03999
Symbol: C8G

Pathways:
- Complement and coagulation cascades (map04610)
- Regulation of actin cytoskeleton (map04810)
- Prion disease (map05020)
- Amoebiasis (map05146)
- Coronavirus disease - COVID-19 (map05171)
- Systemic lupus erythematosus (map05322)

Diseases:
- Late complement pathway defects (H00103)

Genes in model organisms:
- Homo sapiens (human): C8G
- Mus musculus (house mouse): C8g
- Rattus norvegicus (rat): C8g
- Danio rerio (zebrafish): c8g

References:
- Schreck SF et al. Human complement protein C8 gamma. Biochim Biophys Acta 1482:199-208 (2000) doi:10.1016/S0167-4838(00)00155-2
- Ng SC et al. The eighth component of human complement: evidence that it is an oligomeric serum protein assembled from products of three different genes. Biochemistry 26:5229-33 (1987) PMID:3676249
